Regulon: LexA regulon
Organism: Oceanicaulis alexandrii HTCC2633
Source: RegPrecise 3
Regulator type: Transcription factor
Regulation mode: repressor
Size: 8 genes in 6 operons
Method: comparative genomics reconstruction; positions are relative to the first gene's start codon
Biological process: SOS response
Effector: DNA damage
Regulator family: LexA
Regulator locus tag: OA2633_02671
Regulog: LexA - Rhodobacterales

Regulated operons:
Operon ruvC-ruvA-ruvB
  Site: GGTCGCGTTTTGTTC at -38 (score 4.9)
  ruvC (OA2633_07399): Crossover junction endodeoxyribonuclease RuvC (EC 3.1.22.4)
  ruvA (OA2633_07394): Holliday junction DNA helicase RuvA
  ruvB (OA2633_07389): Holliday junction DNA helicase RuvB
Operon uvrA
  Site: GTTCACATTCCGTTC at -187 (score 4.7)
  uvrA (OA2633_04146): Excinuclease ABC subunit A
Operon PF04055
  Site: GTTCTTGATATGTTC at -9 (score 5.1)
  PF04055 (OA2633_14191): Radical SAM domain protein
Operon recA
  Sites: GTTCCTGTTGCGTTC at -86 (score 4.8); GAACAAAATAAGTAC at -68 (score 1.5)
  recA (OA2633_04776): Recombinase A
Operon rmuC
  Site: GGTCCCGTTTCGTTC at -37 (score 4.7)
  rmuC (OA2633_12765): DNA recombination protein RmuC
Operon lexA
  Site: GTTTCTATTTTGTTC at -27 (score 4.7)
  lexA (OA2633_02671): SOS-response repressor and protease LexA (EC 3.4.21.88)
